Malonyl-CoA biosynthesis in Streptococcus pyogenes serotype M3 (strain SSI-1)

Class: Lipid metabolism

Sub-pathway: malonyl-CoA from acetyl-CoA
Step 1 of 1: Acetyl-coenzyme A carboxylase carboxyl transferase subunit beta, gene accD (SPs0348), UniProt P0CZ45, EC 2.1.3.15
  N(6)-carboxybiotinyl-L-lysyl-[protein] + acetyl-CoA = N(6)-biotinyl-L-lysyl-[protein] + malonyl-CoA [RHEA:54728]
  Cofactors: Zn(2+)
  Location: Cytoplasm
  Evidence for the pathway: by sequence model
